SynGO synapse annotation of Calm2
GO-CAM causal activity model. Organism: Mus musculus.
Rationale: Experiments use bioassays of endocytosis following stimulated exocytosis in calyx of held and hippocampal synapses in face of a Calmodulin 2 selective knockdown. The summed data supports a role for CaM2 in the efficient recycling of synaptic vesicles and in promoting access to the readily releasable pool. There are clear effects in face of Calmodulin 2 knockout despite evidencing residual levels of calmodulin accounted for by Calmodulin 1 and 3 expression (See Figure 6B and 7A and 7B).. Experimental description: CaM2-/- mice were generated by us, as described in detail in the legends to Figures 1A and 6A. Knock-out mice of either sex were obtained by heterozygous and homozygous breeding using standard mouse husbandry procedures.

Annotated activities:
1. activity of Calm2 [cell-based assay, electron microscopy, genetically encoded fluorescent electrophysiology assay, knockout, over expression analysis, patch-clamp recording: PMID 31628181]
   part of: presynaptic endocytosis (occurs in calyx of Held) [PMID 31628181]

Gene products: Calm2